Organism: Homo sapiens
Source: DIANA-TarBase

Experimentally supported targets (12):
STMN1, PLXNA3, H4C3, THAP6, UCHL1, SLF2, SBDS, LRRC49, NR2C2, KLF9, DENND5A, CHD6

microRNA: hsa-miR-518e-3p
